hsa-miR-3184-3p
Homo sapiens, miRTarBase

Content: experimentally tested microRNA to target interactions; genes are those of the organism named

Weak evidence from HITS-CLIP, PMID 19536157 (6):
- IFT54 (intraflagellar transport 54)
- PRKX (protein kinase cAMP-dependent X-linked catalytic subunit)
- TMEM174 (transmembrane protein 174)
- PSMB2 (proteasome 20S subunit beta 2)
- SMG1 (SMG1 nonsense mediated mRNA decay associated PI3K related kinase)
- SPATS2 (spermatogenesis associated serine rich 2)

Weak evidence from HITS-CLIP, PMID 23313552 (5):
- SLC2A1 (solute carrier family 2 member 1)
- NDUFS3 (NADH:ubiquinone oxidoreductase core subunit S3)
- BAMBI (BMP and activin membrane bound inhibitor)
- RIMOC1 (RAB7A interacting MON1-CCZ1 complex subunit 1)
- GTF3C4 (general transcription factor IIIC subunit 4)

Weak evidence from HITS-CLIP, PMID 23824327 (25):
- EIF2B2 (eukaryotic translation initiation factor 2B subunit beta)
- PSPC1 (paraspeckle component 1)
- PPP1R3G (protein phosphatase 1 regulatory subunit 3G)
- LHX9 (LIM homeobox 9)
- HMGCS1 (3-hydroxy-3-methylglutaryl-CoA synthase 1)
- ZNF614 (zinc finger protein 614)
- LMLN (leishmanolysin like peptidase)
- RBM12B (RNA binding motif protein 12B)
- SLC41A2 (solute carrier family 41 member 2)
- ATIC (5-aminoimidazole-4-carboxamide ribonucleotide formyltransferase/IMP cyclohydrolase)
- SMPD1 (sphingomyelin phosphodiesterase 1)
- LRAT (lecithin retinol acyltransferase)
- ZBTB7A (zinc finger and BTB domain containing 7A)
- SMCHD1 (structural maintenance of chromosomes flexible hinge domain containing 1)
- PRIM1 (DNA primase subunit 1)
- FAM199X (family with sequence similarity 199, X-linked)
- DAAM1 (dishevelled associated activator of morphogenesis 1)
- GJD2 (gap junction protein delta 2)
- GRIN2B (glutamate ionotropic receptor NMDA type subunit 2B)
- GATM (glycine amidinotransferase)
- UNC45B (unc-45 myosin chaperone B)
- LTBP2 (latent transforming growth factor beta binding protein 2)
- QSOX2 (quiescin sulfhydryl oxidase 2)
- AAGAB (alpha and gamma adaptin binding protein)
- SLC27A2 (solute carrier family 27 member 2)

Weak evidence from HITS-CLIP, PMID 24906430 (2):
ACSM2A, CD300E

Weak evidence from HITS-CLIP, PMID 27418678 (2):
- LANCL3 (LanC like family member 3)
- PTPN14 (protein tyrosine phosphatase non-receptor type 14)

Weak evidence from HITS-CLIP, PMID 28735896 (1):
APOM

Weak evidence from PAR-CLIP, PMID 20371350 (3):
ZNF703, SDE2, ZBED3

Weak evidence from PAR-CLIP, PMID 21572407 (4):
ASB16 BBS5 CLIP4 GOSR1

Weak evidence from PAR-CLIP, PMID 22012620 (1):
UNK

Weak evidence from PAR-CLIP, PMID 22100165 (6):
RIMKLB, ZNF555, SEC14L3, TMEM196, BRCC3, EXD2

Weak evidence from PAR-CLIP, PMID 23446348 (2):
HMGN2, SMUG1

Weak evidence from PAR-CLIP, PMID 23592263 (4):
MCL1, ZNF24, FOXK2, PANK1

Weak evidence from PAR-CLIP, PMID 26701625 (4):
- LMNB2 (lamin B2)
- MINAR2 (membrane integral NOTCH2 associated receptor 2)
- TRIR (telomerase RNA component interacting RNase)
- VASH1 (vasohibin 1)

Weak evidence from PAR-CLIP, PMID 27292025 (2):
DNAJB9, DBT
